Mitotic kinases as drivers of the epithelial-to-mesenchymal transition and as therapeutic targets against breast cancers
Mitotic kinases as drivers of the epithelial-to-mesenchymal transition and as therapeutic targets against breast cancers. Stephanie Colón-Marrero, et al. Exp Biol Med (Maywood). 2021 May;246(9):1036-1044. PMC8113731, F1

Model portraying how mitotic kinases connect to control epithelial-to-mesenchymal transition (EMT), invasion, and metastasis in breast cancer. Dysregulation of mitotic kinases activates a series of events that ultimately lead to EMT and metastasis allowing them to become potential oncogenes. Aurora A directly triggers EMT by activating the transcription factors Twist and Slug. Aurora A correlates with Wnt/β-catenin and PI3K/Akt signaling and was found to lead to EMT progression. Other studies have found that Aurora A regulated EMT is mediated by MAPK phosphorylation. Similarly, inhibition of Aurora A leads to the suppression of EMT through the downregulation of the MAPK pathway. Targeting Aurora B inhibits the OCT/AKT/GSK3β/Snail1 signaling, reverses EMT, and suppresses cancer progression, while both Aurora B and Nek2 regulate Hec1 for the maintenance of mitotic function and cell survival. Phosphorylation of Hec1 by Nek2 is essential for its mitotic function. Nek2 may signal EMT through Hec1 or independently of Hec1. Bub1 controls TGF-β which induces EMT. Inhibitors in clinical trials are shown in red. (A color version of this figure is available in the online journal.)

Possible Homo sapiens genes, matched automatically to the figure's text: GSK3B, PTK2, BUB1, NEK2
